MNXR163731: S-adenosyl-L-methionine:menaquinone C8-methyltransferase

Reaction: S-adenosyl-L-homocysteine (MNXM1102167) + 5'-deoxyadenosine (MNXM1103313) + Oxidized flavodoxin (MNXM727219) + L-methionine (MNXM738804) + 8-Methylmenaquinone (MNXM741880) = 2 S-adenosyl-L-methionine (MNXM1363767) + Reduced flavodoxin (MNXM727503) + Menaquinone (MNXM97071)
Not balanced or not checked.
Compounds:
- S-adenosyl-L-homocysteine (MNXM1102167; chebi:57856), C14H20N6O5S, charge 0, SMILES NC1=NC=NC2=C1N=CN2[C@@H]1O[C@H](CSCC[C@H]([NH3+])C(=O)[O-])[C@@H](O)[C@H]1O
- 5'-deoxyadenosine (MNXM1103313; chebi:17319), C10H13N5O3, charge 0, SMILES C[C@H]1O[C@@H](N2C=NC3=C2N=CN=C3N)[C@H](O)[C@@H]1O
- Oxidized flavodoxin (MNXM727219; keggC:C02869)
- L-methionine (MNXM738804; chebi:57844), C5H11NO2S, charge 0, SMILES CSCC[C@H]([NH3+])C(=O)[O-]
- 8-Methylmenaquinone (MNXM741880; keggC:C22027), C22H26O2, charge 0, SMILES CC(C)=CCC/C(C)=C/CC1=C(C)C(=O)C2=C(C)C=CC=C2C1=O
- S-adenosyl-L-methionine (MNXM1363767; chebi:59789), C15H23N6O5S, charge 1, SMILES C[S+](CC[C@H]([NH3+])C(=O)[O-])C[C@H]1O[C@@H](N2C=NC3=C2N=CN=C3N)[C@H](O)[C@@H]1O
- Reduced flavodoxin (MNXM727503; keggC:C02745)
- Menaquinone (MNXM97071; keggC:C00828), C21H24O2, charge 0, SMILES CC(C)=CCC/C(C)=C/CC1=C(C)C(=O)C2=CC=CC=C2C1=O
EC numbers: 2.1.1.350 (menaquinone C(8)-methyltransferase)

The same reaction in each source database:
- KEGG R12238 (S-adenosyl-L-methionine:menaquinone C8-methyltransferase): 2 S-Adenosyl-L-methionine + Menaquinone + Reduced flavodoxin <=> S-Adenosyl-L-homocysteine + L-Methionine + 5'-Deoxyadenosine + 8-Methylmenaquinone + Oxidized flavodoxin
